Pathway: tRNA-queuosine biosynthesis
Organism: Bacillus thuringiensis (strain Al Hakam)

Class: tRNA modification

Member: Queuine tRNA-ribosyltransferase, gene tgt (BALH_3997), UniProt A0RJ24, EC 2.4.2.29
  7-aminomethyl-7-carbaguanine + guanosine(34) in tRNA = 7-aminomethyl-7-carbaguanosine(34) in tRNA + guanine [RHEA:24104]
  Cofactors: Zn(2+)
  Evidence for the pathway: by sequence model
